SynGO synapse annotation of S1pr3
GO-CAM causal activity model. Organism: Mus musculus.
Rationale: Figure 1: S1PR3 was detected in synaptosomal biochemical fractions prepared from mouse cortex, with slight enrichment in the synaptosome-subfraction that excludes the active zone (membrane). S1PR3 was also detected in a postsynaptic fraction at lower levels.. Experimental description: M&M: "Synaptosomal fractionation was modified from Morato et al. [37]. Briefly, the mouse cortex was homogenized in 1 mL of isolation buffer ..." antibody: Rabbit anti-S1PR3, 1:1000 (WB)/1:500 (IFn)/1:200 (IFs), Origene (TA329055)

Annotated activities:
1. activity of S1pr3 [PMID 35781853]
   occurs in: presynapse (part of cerebral cortex) [PMID 35781853]

Gene products: S1pr3